Schematic model of regulatory pathways involved in Mycn stabilization
Myc proteins as therapeutic targets. WC Gustafson, et al. Oncogene. ;29(9):1249-1259. PMC2904682, F1

Schematic model of regulatory pathways involved in Mycn stabilization. In proliferating cells, Mycn is initially phosphorylated at serine 62 by cyclin-dependent kinase 1/CyclinB. The S62-phosphorylated protein is stabilized and competent to enter the nucleus. Nuclear Mycn binds to its partner, the helix-loop-helix transcription factor Max and stimulates the transcription of a target genes important in cell cycle, proliferation, differentiation and apoptosis. This priming phosphorylation at S62 allows the binding of Gsk3β, as well as Pin1 and PP2A in a complex also containing Axin. Active Gsk3β phosphorylates Mycn at threonine 58, producing doubly phosphorylated, stabilized and transcriptionally active Mycn. In a Pin1-mediated process, PP2A dephosphorylates the S62 phosphate, enabling binding of ubiquitin ligase Fbw7. Fbw7 subsequently drives poly-ubiquitination and proteasomal degradation of Mycn. Aurora A kinase can bind to and stabilize polyubiquitinated/phosphorylated Mycn, potentially leaving it competent to bind to Max and activate transcription. In this model, upstream signaling starts at the membrane with receptor tyrosine kinases (RTKs), which are either activated by ligand or by constitutively activating mutations (in Alk, for example). RTKs activate phosphatidylinositol 3-kinase (PI3K), which catalyzes the conversion of phosphatidylinositol-3,4-bisphosphate (PIP2) to phosphatidylinositol-3,4,5-triphosphate (PIP3). PIP3 then binds to Akt, localizing it to the membrane and allowing the phosphorylation and activation of Akt by membrane bound Pdk1 at threonine 308. Active Akt then phosphorylates Glycogen synthase kinase 3β (Gsk3β) and inactivates it, blocking Gsk3β-mediated phosphorylation of Mycn T58 and thereby stabilizing Mycn. Akt also activates mammalian target of rapamycin (mTOR) through several indirect signaling mechanisms including through Tsc2/Tsc1 and Rheb. mTOR exists in two distinct complexes. mTORC1 complex, the rapamycin sensitive form, consists of mTOR bound to multiple effector proteins, including Raptor and Lst8, and is important for the promotion of global translation through S6K and 4EBP. mTORC1 also directly phosphorylates and inhibits PP2A, enabling the accumulation of doubly phosphorylated, active Mycn and contributing to the general proliferation-promoting downstream effects of the PI3K/Akt/Mycn pathway (). The mTORC2 complex, also known as Pdk2, contains mTOR, rictor, Lst8 and mSin1. mTORC2 phosphorylates Akt at serine 473 further activating this kinase. Inhibitors of this pathway could potentially destabilize Mycn. These inhibitors are currently in clinical trials or in clinical development and are denoted by red octagons. The Aurora A Kinase inhibitor is denoted by an orange octagon, which represents targeted kinase inhibition, but no anticipated activity against Mycn itself. Relevant references are contained within the corresponding text.

Automatic matches of the figure's words to Homo sapiens gene names (unchecked): ALK, IGF1R, PDK1, RICTOR, MTOR, PDK2, GSK3A, CDK1, MYCN, PIN1
